Equation: arsenite + 2 Fe(III)-[cytochrome c] + H2O = arsenate + 2 Fe(II)-[cytochrome c] + 3 H(+)
Left side:
- arsenite [arsenite(1−)]: CHEBI:29242; formula AsH2O3, charge -1; SMILES [O-][As](O)O
- H2O [water]: CHEBI:15377; formula H2O, charge 0; SMILES O
- 2 x Fe(III)-[cytochrome c]: GENERIC:14399; reactive part Fe(3+) (CHEBI:29034)
Right side:
- arsenate [arsenate(2−)]: CHEBI:48597; formula AsHO4, charge -2; SMILES O=[As]([O-])([O-])O
- 2 x Fe(II)-[cytochrome c]: GENERIC:10350; reactive part Fe(2+) (CHEBI:29033)
- 3 x H(+) [hydron]: CHEBI:15378; formula H, charge 1; SMILES [H+]
Reaction SMILES (left to right): [O-][As](O)O.[Fe+3].[Fe+3].[H]O[H]>>O=[As]([O-])([O-])O.[Fe+2].[Fe+2].[H+].[H+].[H+]
Status: approved, chemically balanced.

Literature: PMID:17306216, PMID:15178476, PMID:20421652, PMID:19525272

Enzyme classification: EC 1.20.2.1, arsenate reductase (cytochrome c)
Cross-references: MetaCyc RXN-12586; KEGG R09787
Rhea entry RHEA:59484.
